MNXR114755: ATP:L-erythrulose 4-phosphotransferase

Reaction: H(+) (MNXM1) + ADP (MNXM40333) + L-erythrulose 1-phosphate (MNXM4635) = ATP (MNXM3) + L-erythrulose (MNXM59384)
Mass and charge balanced.
EC numbers: 2.7.1.209 (L-erythrulose 1-kinase)

The same reaction in each source database:
- KEGG R11460 (ATP:L-erythrulose 4-phosphotransferase): ATP + L-Erythrulose <=> ADP + Erythrulose 1-phosphate
- MetaCyc RXN-17765: L-erythrulose + ATP => L-erythrulose 1-phosphate + ADP + H+
- Rhea 48780: L-erythrulose + ATP = L-erythrulose 1-phosphate + ADP + H(+)
- ModelSEED rxn40897: ATP + L-Erythrulose = ADP + H+ + Erythrulose 1-phosphate
